A KEGG ortholog group

Diseases:
- Myofibrillar myopathies (H00595)

Functional classification:
- KEGG Orthology (KO) > Not Included in Pathway or Brite > Unclassified: metabolism > Enzymes with EC numbers

This ortholog is pyridine nucleotide-disulfide oxidoreductase domain-containing protein 1.
KEGG ortholog K24426
Symbol: PYROXD1
EC: 1.8.1.-

Genes in model organisms:
- Homo sapiens (human): PYROXD1
- Mus musculus (house mouse): Pyroxd1
- Drosophila melanogaster (fruit fly): Pyroxd1
- Caenorhabditis elegans (nematode): C26D10.3
- Rattus norvegicus (rat): Pyroxd1
- Danio rerio (zebrafish): pyroxd1

References:
- O'Grady GL et al. Variants in the Oxidoreductase PYROXD1 Cause Early-Onset Myopathy with Internalized Nuclei and Myofibrillar Disorganization. Am J Hum Genet 99:1086-1105 (2016) doi:10.1016/j.ajhg.2016.09.005
